ELP3: pathway-derived functional interactions
Reactome functional interaction network. Organism: Homo sapiens.

ELP3 acts on [catalysis] H4C1.
ELP3 is functionally linked, without direction, to [same complex] ELP1, ELP2, ELP4, ELP5, ELP6.